Relations of Homo sapiens ZNF280D in Comparative Toxicogenomics Database, through Pathway Commons
Pathway Commons computed the links between genes from records about chemicals. Many just mean that two genes share a chemical or a treatment in the cited papers.

ZNF280D is affected by (-)-epigallocatechin 3-gallate [PMID 22079256]; CGP 52608 [PMID 28238834]; aflatoxin B1 [PMID 27153756]; aristolochic acid A [PMID 33212167]; benzo[a]pyrene [PMID 27901495]; bisphenol A [PMID 31601247]; butanal [PMID 26079696]; chromium(6+) [PMID 30690063]; clorgyline [PMID 19691856]; copper(II) sulfate [PMID 19549813]; cyclosporin A [PMID 25562108]; dicrotophos [PMID 28302478]; disodium selenite [PMID 18175754]; doxorubicin [PMID 29803840]; formaldehyde [PMID 20655997]; lead(0) [PMID 19921347]; leflunomide [PMID 28988120]; methylmercury chloride [PMID 28001369]; pentanal [PMID 26079696]; potassium chromate [PMID 22079256, 22714537]; succimer [PMID 26378955]; trichostatin A [PMID 24935251]; valproic acid [PMID 23179753, 24383497, 28001369, 29154799].
ZNF280D is in a complex with RORA.